2-demethylmenaquinol-8 + trimethylamine N-oxide + H(+) = 2-demethylmenaquinone-8 + trimethylamine + H2O
Rhea reaction RHEA:30583

Left side:
- 2-demethylmenaquinol-8: CHEBI:61873; formula C50H72O2, charge 0; SMILES CC(C)=CCC/C(C)=C/CC/C(C)=C/CC/C(C)=C/CC/C(C)=C/CC/C(C)=C/CC/C(C)=C/CC/C(C)=C/Cc1cc(O)c2ccccc2c1O
- trimethylamine N-oxide: CHEBI:15724; formula C3H9NO, charge 0; SMILES C[N+](C)(C)[O-]
- H(+) [hydron]: CHEBI:15378; formula H, charge 1; SMILES [H+]
Right side:
- 2-demethylmenaquinone-8: CHEBI:48455; formula C50H70O2, charge 0; SMILES CC(C)=CCC/C(C)=C/CC/C(C)=C/CC/C(C)=C/CC/C(C)=C/CC/C(C)=C/CC/C(C)=C/CC/C(C)=C/CC1=CC(=O)c2ccccc2C1=O
- trimethylamine [trimethylammonium]: CHEBI:58389; formula C3H10N, charge 1; SMILES C[NH+](C)C
- H2O [water]: CHEBI:15377; formula H2O, charge 0; SMILES O
Reaction SMILES (left to right): CC(C)=CCC/C(C)=C/CC/C(C)=C/CC/C(C)=C/CC/C(C)=C/CC/C(C)=C/CC/C(C)=C/CC/C(C)=C/CC1=C(\O)C2=C(C=CC=C2)/C(O)=C\1.C[N+](C)(C)[O-].[H+]>>CC(C)=CCC/C(C)=C/CC/C(C)=C/CC/C(C)=C/CC/C(C)=C/CC/C(C)=C/CC/C(C)=C/CC/C(C)=C/C/C1=C/C(=O)C2=C(C=CC=C2)C1=O.C[NH+](C)C.[H]O[H]
Status: approved, chemically balanced.

Literature: PMID:9230919
